Aspartyl/asparaginyl beta-hydroxylase (gene ASPH, UniProt Q12797, HMDBP01022, locus 8q12.1); also called ASP beta-hydroxylase, Aspartate beta-hydroxylase, Peptide-aspartate beta-dioxygenase

Organism: Homo sapiens
EC: 1.14.11.16
Location: Single-pass type II membrane protein; Isoform 1:Endoplasmic reticulum membrane
General function: Involved in peptide-aspartate beta-dioxygenase activity
Specific function: Isoform 1: specifically hydroxylates an Asp or Asn residue in certain epidermal growth factor-like (EGF) domains of a number of proteins. Isoform 8: membrane-bound Ca(2+)-sensing protein, which is a structural component of the ER-plasma membrane junctions. Isoform 8 regulates the activity of Ca(+2) released-activated Ca(+2) (CRAC) channels in T-cells.
Domains: Asp-B-Hydro_N (PF05279), Asp_Arg_Hydrox (PF05118)

Reactions
Peptide L-aspartate + Oxoglutaric acid + Oxygen = peptide 3-hydroxy-L-aspartate + Succinic acid + CO(2) (experimental data)

Associated metabolites
Fe2+; Oxoglutaric acid; Succinic acid (PMID 17139284, 17016423); Oxygen; Carbon dioxide; L-Aspartic acid (PMID 17139284, 17016423, 6785382, 403177)

Gene Ontology
Biological process: cellular response to calcium ion; negative regulation of cell proliferation; positive regulation of transcription, DNA-dependent; activation of store-operated calcium channel activity; calcium ion transmembrane transport; face morphogenesis; limb morphogenesis; muscle contraction; negative regulation of ryanodine-sensitive calcium-release channel activity; palate development; pattern specification process; peptidyl-aspartic acid hydroxylation; positive regulation of calcium ion transport into cytosol; positive regulation of intracellular protein transport; positive regulation of ryanodine-sensitive calcium-release channel activity; regulation of inositol 1,4,5-trisphosphate-sensitive calcium-release channel activity; regulation of release of sequestered calcium ion into cytosol by sarcoplasmic reticulum; response to ATP
Cellular component: plasma membrane; integral to endoplasmic reticulum membrane; cortical endoplasmic reticulum; junctional sarcoplasmic reticulum membrane
Component: cell part; membrane; membrane part; intrinsic to membrane; intrinsic to organelle membrane; intrinsic to endoplasmic reticulum membrane; integral to endoplasmic reticulum membrane
Function: binding; catalytic activity; oxidoreductase activity; oxidoreductase activity, acting on paired donors, with incorporation or reduction of molecular oxygen; oxidoreductase activity, acting on paired donors, with incorporation or reduction of molecular oxygen, 2-oxoglutarate as one donor, and incorporation of one atom each of oxygen into both donors; peptide-aspartate beta-dioxygenase activity
Molecular function: electron carrier activity; calcium ion binding; oxidoreductase activity, acting on single donors with incorporation of molecular oxygen, incorporation of two atoms of oxygen; peptide-aspartate beta-dioxygenase activity; structural constituent of muscle
Process: metabolic process; oxidation reduction; macromolecule metabolic process; macromolecule modification; protein modification process; peptidyl-amino acid modification

References
PMID 19159218, PMID 15302935, PMID 19413330, PMID 16421571, PMID 7821814, PMID 8823296, PMID 10974562, PMID 10956665, PMID 10767180